Reaction: 10-methyl-3-hydroxy-dodecanoyl-ACP (MNXM1091821) + NADP(+) (MNXM5) = 3-Oxododecanoyl-[acyl-carrier protein] (MNXM728596) + NADPH (MNXM738702)
Not balanced or not checked.

The same reaction in each source database:
- BiGG: Nicotinamide adenine dinucleotide phosphate + 10-methyl-3-hydroxy-dodecanoyl-ACP = 3-Oxododecanoyl-[acyl-carrier protein] + H+ + Nicotinamide adenine dinucleotide phosphate - reduced

Names: 10-methyl-3-oxo-dodecanoyl-ACP NADP oxidoreductase

Source identifiers: BiGG 10M3OACPO
MetaNetX MNXR153748
